Pathway: (R)-pantothenate biosynthesis
Organism: Streptococcus pyogenes serotype M3 (strain SSI-1)

Class: Cofactor biosynthesis

Sub-pathway: (R)-pantoate from 3-methyl-2-oxobutanoate
Step 2 of 2: 2-dehydropantoate 2-reductase, gene apbA (SPs1277), UniProt P0DC93, EC 1.1.1.169
  (R)-pantoate + NADP(+) = 2-dehydropantoate + NADPH + H(+) [RHEA:16233]
  Location: Cytoplasm
  Evidence for the pathway: by similarity
